Pentadecanal (cpd01338) in ModelSEED biochemistry

formula C15H30O, charge 0, mass 226.0; SMILES CCCCCCCCCCCCCCC=O; InChIKey XGQJZNCFDLXSIJ-UHFFFAOYSA-N

Synonyms: 1-pentadecanal; n-pentadecanal

KEGG C01948; MetaCyc CPD-388; ChEBI 17302; BiGG ptdcal

Formed in:
- 2 H2O2 + H+ + Palmitate => 3 H2O + CO2 + Pentadecanal (rxn01246, EC 1.11.1.3)
- H+ + (2R)-2-hydroperoxyhexadecanoate => H2O + CO2 + Pentadecanal (rxn56535)
Consumed in:
- H2O + NAD + Pentadecanal <=> NADH + 2 H+ + pentadecanoate (C15:0) (rxn09961)
- Formyl-CoA + Pentadecanal => (R)-2-hydroxy-hexadecanoyl-CoA (rxn53846)